# ybcN-ninE-ybcO-rusA-ylcG

Organism: Escherichia coli K-12 MG1655
Source: RegulonDB 14.5
Location: 572466-573870, forward strand
Promoter sequences: the transcription start is the capital letter

Genes in order:
1. ybcN (b0547): DLP12 prophage; DNA base-flipping protein
2. ninE (b0548): DLP12 prophage; NinE family prophage protein
3. ybcO (b0549): DLP12 prophage; putative nuclease YbcO
4. rusA (b0550): DLP12 prophage; crossover junction endodeoxyribonuclease RusA
5. ylcG (b4509): DLP12 prophage; uncharacterized protein YlcG

Transcription units:
- ybcN, ninE, ybcO, rusA, ylcG. Weak evidence.
